Aurora C signaling
Signed pathway graph from NCI-PID. Organism: Homo sapiens.
Genes (3): AURKB, AURKC, INCENP

- anaphase activates or gives rise to (+) Aurora C/Aurora B/INCENP
- Aurora C/Aurora B/INCENP is a complex of metaphase, INCENP, AURKB, AURKC
- Aurora C/Aurora B/INCENP activates or gives rise to (+) Histone H3; Aurora C/Aurora B/INCENP
- mitosis activates or gives rise to (+) Histone H3